Ligand: GSK1614343
Type: synthetic organic

Targets:
ghrelin receptor [Ghsr] (antagonist, selective; pKB 8.0; rat; PMID 21034740)
ghrelin receptor [GHSR] (antagonist, selective; pIC50 8.4; human; PMID 20593439)